Protein: Unc5c (unc-5 netrin receptor C)
Organism: Mus musculus
Source: PhosphoSitePlus regulatory sites
Protein type: Membrane protein, integral; Receptor, misc.
UniProt: O08747

Modified sites with a known effect (1):
- Y568 phosphorylation: QGRVYEMyVTVHRKE | domain ZU5 | function: molecular association, regulation | protein binding: PLCG1 (induced); SHP-2 (induced) | note: SHP-2 and UNC5C bind in vitro and in vivo | PMID 11533026
